MKI67 (Homo sapiens): relations recorded in PhosphoSitePlus

MKI67 has its phosphorylation controlled by AURKB [PMID 16565220, 17287340, 18212344, 18669648, 19691289, 20068231 and 23 more]; CDK1 [PMID 18234856, 18452278, 18669648, 20860994, 21712546, 22115753 and 9 more]; CDK2 [PMID 15302935, 16964243, 17287340, 18187866, 18220336, 18669648 and 38 more]; CHEK1 [PMID 17924679, 18212344, 18669648, 19690332, 20860994, 21712546 and 17 more].